A KEGG ortholog group

[Diseases]
- Autosomal recessive spinocerebellar ataxias (H01891)

[Functional classification]
- KEGG Orthology (KO) > Not Included in Pathway or Brite > Unclassified: signaling and cellular processes > Signaling proteins

This ortholog is ganglioside-induced differentiation-associated protein 2.
KEGG ortholog K24997
Symbol: GDAP2

[Genes in model organisms]
- Homo sapiens (human): GDAP2
- Mus musculus (house mouse): Gdap2
- Drosophila melanogaster (fruit fly): Gdap2
- Arabidopsis thaliana (thale cress): AT1G69340
- Rattus norvegicus (rat): Gdap2
- Danio rerio (zebrafish): gdap2
- Oryza sativa japonica (Japanese rice): 4331639, 4348739

[References]
- Eidhof I et al. GDAP2 mutations implicate susceptibility to cellular stress in a new form of cerebellar ataxia. Brain 141:2592-2604 (2018) doi:10.1093/brain/awy198
